An enzyme

[Reaction]
  D-glyceraldehyde-3-phosphate + H2O + 2 oxidized ferredoxin = 3-phospho-D-glycerate + 2 H+ + 2 reduced ferredoxin

[Reactions in KEGG]
  D-Glyceraldehyde 3-phosphate + H2O + 2 Oxidized ferredoxin <=> 3-Phospho-D-glycerate + 2 H+ + 2 Reduced ferredoxin (R07159)

[Substrates]
  D-glyceraldehyde-3-phosphate; H2O; oxidized ferredoxin

[Products]
  3-phospho-D-glycerate; H+; reduced ferredoxin

[Pathways]
  Glycolysis / Gluconeogenesis (map00010)
  Metabolic pathways (map01100)
  Microbial metabolism in diverse environments (map01120)

This enzyme is glyceraldehyde-3-phosphate dehydrogenase (ferredoxin).
EC 1.2.7.6
Class: Oxidoreductases > Acting on the aldehyde or oxo group of donors > With an iron-sulfur protein as acceptor
Systematic name: D-glyceraldehyde-3-phosphate:ferredoxin oxidoreductase
Also called: GAPOR; glyceraldehyde-3-phosphate Fd oxidoreductase; glyceraldehyde-3-phosphate ferredoxin reductase

[Comment]
  Contains tungsten-molybdopterin and iron-sulfur clusters. This enzyme is thought to function in place of glyceralde-3-phosphate dehydrogenase and possibly phosphoglycerate kinase in the novel Embden-Meyerhof-type glycolytic pathway found in Pyrococcus furiosus [1]. It is specific for glyceraldehyde-3-phosphate.

[Orthologs]
  glyceraldehyde-3-phosphate dehydrogenase (ferredoxin) (gapor, K11389)

[History]
  EC 1.2.7.6 created 2003

[References]
  Mukund S and Adams MW. Glyceraldehyde-3-phosphate ferredoxin oxidoreductase, a novel tungsten-containing enzyme with a potential glycolytic role in the hyperthermophilic archaeon Pyrococcus furiosus. J Biol Chem 270:8389-92 (1995) PMID:7721730
  Roy R et al. Aldehyde oxidoreductases from Pyrococcus furiosus. Methods Enzymol 331:132-44 (2001) PMID:11265456
